Organism: Homo sapiens

Regulation collected from pathway and interaction resources:
1. CSNK2A1 (Casein kinase II subunit alpha) acts on [this gene product] [HPRD, PhosphoPoint, PhosphoSite, iPTMnet; PMID 16322471, 15374885, 21059648]
2. MYC (Myc proto-oncogene protein) activates [this gene product] [SPIKE; PMID 17093053]
3. Signalling regulators without a cited paper, each acts on [this gene product]: PRKACA [PhosphoSite, iPTMnet]
4. GATA3 (Trans-acting T-cell-specific transcription factor GATA-3) induces transcription of [this gene product] [HTRI, HTRIdb, DoRothEA confidence D; PMID 19559773]
5. MITF (Microphthalmia-associated transcription factor) induces transcription of [this gene product] [PAZAR, SIGNOR, TRRUST, DoRothEA confidence A; PMID 22115973]
6. PARP1 (Poly [ADP-ribose] polymerase 1) represses transcription of [this gene product] [TRRUST; PMID 18312852]
7. Transcription factors without a cited paper, each regulates transcription of [this gene product]: RARB, RARG [JASPAR, RegNetwork, TRED, DoRothEA confidence C]
8. Phosphorylation at Ser24 by CSNK2A1 [PhosphoSite]
9. Phosphorylation at Ser114 by CSNK2A1 [PhosphoSite]
10. Phosphorylation at Ser227 by PRKACA [PhosphoSite]
11. Binding partners, no direction known: EPM2AIP1 [HINT, HuRI, IntAct; PMID 25910212, 25416956, 32296183]

Intercellular roles and location: ecm regulator, extracellular, intracellular, ligand, ligand regulator, secreted

Target: SERPINF1
Identifier: P36955
Protein name: Pigment epithelium-derived factor